Regulator: SCAF4 (SR-related CTD associated factor 4)
Species: Homo sapiens
Database: CollecTRI2
Regulator class: candidate transcription cofactor
Content: signed links from curated resources and from text mining of abstracts (ExTRI2); counts in brackets are statements of an increase or a decrease

Activated targets (1):
- GFAP (glial fibrillary acidic protein): ExTRI2; PMID 36587502
